Reaction: H2O + 3-Hydroxybenzoyl-CoA <-> Coenzyme A + 3-Hydroxybenzoate (SABIO-RK)
MetaNetX Reaction: MNXR123371
MetaCyc Reaction: RXN0-7046

Arthrobacter sp.: 4-hydroxybenzoyl-CoA thioesterase (EC 3.1.2.23), fcbC (Q04416). Source: Characterization of the 4-hydroxybenzoyl-coenzyme A thioesterase from Arthrobacter sp. strain SU (PMID 12732540).
  - 3-Hydroxybenzoyl-CoA + H2O => Coenzyme A + 3-Hydroxybenzoate; rate law Michaelis-Menten; recombinant; pH 7.5, 25 °C; kcat/Km(3-Hydroxybenzoyl-CoA) 7.2e+05 M^-1 s^-1, kcat 15.8 ± 0.2 s^-1, Km(3-Hydroxybenzoyl-CoA) 2.2e-05 ± 1e-06 M
Bacillus halodurans: 4-hydroxybenzoyl-CoA thioesterase (EC 3.1.2.23), BH1999 (Q9KBC9). Source: The BH1999 protein of Bacillus halodurans C-125 is gentisyl-coenzyme A thioesterase (PMID 14702308).
  - H2O + 3-Hydroxybenzoyl-CoA => Coenzyme A + 3-Hydroxybenzoate; rate law Michaelis-Menten; recombinant; pH 7.5, 25 °C; kcat/Km(3-Hydroxybenzoyl-CoA) 3e+05 M^-1 s^-1, kcat 1.5 ± 0.1 s^-1, concentration(unknown compound) 1.5e-08 M, Km(3-Hydroxybenzoyl-CoA) 5e-06 ± 4e-07 M
Escherichia coli: Thiolester hydrolases (EC 3.1.2), entH (P0A8Y8). Source: In vitro kinetic analysis of substrate specificity in enterobactin biosynthetic lower pathway enzymes provides insight into the biochemical function of the hot dog-fold thioesterase EntH (PMID 19119850).
  - 3-Hydroxybenzoyl-CoA + H2O => Coenzyme A + 3-Hydroxybenzoate; rate law Michaelis-Menten; recombinant; pH 7.5, 25 °C; Km(3-Hydroxybenzoyl-CoA) 3.5e-05 ± 1e-06 M, kcat 1.21 ± 0.01 s^-1
Homo sapiens: Thiolester hydrolases (EC 3.1.2), ACOT13 (Q9NPJ3). Source: Crystal structure of human thioesterase superfamily member 2 (PMID 16934754).
  - 3-Hydroxybenzoyl-CoA + H2O => Coenzyme A + 3-Hydroxybenzoate; tissue brain; rate law Michaelis-Menten; recombinant; pH 7.5, 25 °C; concentration(3-Hydroxybenzoyl-CoA) 8e-07 M, kcat/Km(3-Hydroxybenzoyl-CoA) 350 M^-1 s^-1, Km(3-Hydroxybenzoyl-CoA) 3.2e-05 ± 2e-06 M, kcat 0.011 ± 0.001 s^-1
  - 3-Hydroxybenzoyl-CoA + H2O => Coenzyme A + 3-Hydroxybenzoate; tissue brain; rate law Substrate inhibition; recombinant; pH 7.5, 25 °C; concentration(3-Hydroxybenzoyl-CoA) 8e-07 M, Ki(3-Hydroxybenzoyl-CoA) 1.7e-06 ± 2e-07 M
Homo sapiens: acyl-CoA hydrolase (EC 3.1.2.20), ACOT13 (Q9NPJ3). Source: The mechanisms of human hotdog-fold thioesterase 2 (hTHEM2) substrate recognition and catalysis illuminated by a structure and function based analysis (PMID 19170545).
  - 3-Hydroxybenzoyl-CoA + H2O => Coenzyme A + 3-Hydroxybenzoate; rate law Michaelis-Menten; recombinant; pH 7.5, 25 °C; Km(3-Hydroxybenzoyl-CoA) 3.2e-05 ± 2e-06 M, kcat 0.011 ± 0.001 s^-1, kcat/Km(3-Hydroxybenzoyl-CoA) 350 M^-1 s^-1
Pseudomonas reinekei: 4-hydroxybenzoyl-CoA thioesterase (EC 3.1.2.23), P56653. Source: The BH1999 protein of Bacillus halodurans C-125 is gentisyl-coenzyme A thioesterase (PMID 14702308).
  - H2O + 3-Hydroxybenzoyl-CoA => 3-Hydroxybenzoate + Coenzyme A; rate law Michaelis-Menten; recombinant; pH 7.5, 25 °C; kcat/Km(3-Hydroxybenzoyl-CoA) 5.5e+04 M^-1 s^-1, Km(3-Hydroxybenzoyl-CoA) 0.00027 ± 3e-05 M, kcat 15 ± 1 s^-1, concentration(unknown compound) 1e-08 M